MNXR151101: carboxypeptidase T

Reaction: a proteinogenic amino acid + C-terminal proteinogenic amino-acid residue = a carboxypeptidase T substrate + H2O
Not balanced or not checked.
Compounds:
- a proteinogenic amino acid (MNXM1075; metacycM:Amino-Acids-20), C2H4NO2*, charge 0, SMILES [*][C@H]([NH3+])C(=O)[O-]
- C-terminal proteinogenic amino-acid residue (MNXM729060; chebi:90782), C2H2NO2*2, charge -1, SMILES [*]N[C@@H]([*])C(=O)[O-]
- a carboxypeptidase T substrate (MNXM1089702; metacycM:Carboxypeptidase-T-Substrates), C4H4N2O3*3, charge -1, SMILES [*]N[C@@H]([*])C(=O)N[C@@H]([*])C(=O)[O-]
- H2O (WATER; mnx:WATER), H2O, charge 0, SMILES [H]O[H]
EC numbers: 3.4.17.18 (carboxypeptidase T)

The same reaction in each source database:
- MetaCyc 3.4.17.18-RXN: a carboxypeptidase T substrate + H2O => a peptide + a proteinogenic amino acid
